Polypeptide chain elongation in Escherichia coli (strain ATCC 8739 / DSM 1576 / NBRC 3972 / NCIMB 8545 / WDCM 00012 / Crooks)

Class: Protein biosynthesis

Member: Elongation factor P, gene efp (EcolC_3865), UniProt B1ITQ1
  Location: Cytoplasm
  Function: Involved in peptide bond synthesis. Alleviates ribosome stalling that occurs when 3 or more consecutive Pro residues or the sequence PPG is present in a protein, possibly by augmenting the peptidyl transferase activity of the ribosome. Modification of Lys-34 is required for alleviation.
  Evidence for the pathway: by sequence model
Member: Elongation factor protein EfpL, gene efpL (EcolC_1476), UniProt B1IY98
  Location: Cytoplasm
  Function: Involved in peptide bond synthesis. Alleviates ribosome stalling at di-proline-containing sequences; in rare cases stalled nascent peptides lacking di-Pro can also be rescued.
  Evidence for the pathway: by sequence model
